Mrpl35 (MGI:MGI:1913473)
GO-CAM causal activity model. Organism: Mus musculus.

Annotated activities:
- Mrpl35 has no recorded molecular function [GO_REF:0000015]
Other statements:
- Mrpl35 (located in mitochondrion) [PMID 18614015]